A KEGG ortholog group

[Diseases]
- Craniometaphyseal dysplasia (H00491)
- Familial articular chondrocalcinosis (H01236)

[Functional classification]
- KEGG Orthology (KO) > Brite Hierarchies > Protein families: signaling and cellular processes > Transporters
- Transporters > Solute carrier family (SLC) > SLC62: Pyrophosphate transporter

The ortholog described above: progressive ankylosis protein
KEGG ortholog K22734
Symbol: ANKH, SLC62A1

[Genes in model organisms]
- Homo sapiens (human): ANKH
- Mus musculus (house mouse): Ank
- Rattus norvegicus (rat): Ankh
- Danio rerio (zebrafish): ankhb, ankha

[Cross-references]
- GO: 0030504
- TC: 2.A.66.9

[References]
- Ho AM et al. Role of the mouse ank gene in control of tissue calcification and arthritis. Science 289:265-70 (2000) doi:10.1126/science.289.5477.265
